CDK3: innate immunity interactions
Curated in InnateDB. Organism: Homo sapiens.

- APP physically associates with CDK3 (physical association). protein array, PMID 21832049